EC 3.1.6.9: chondro-4-sulfatase (BRENDA)
Reaction: 4-deoxy-beta-D-gluc-4-enuronosyl-(1->3)-N-acetyl-D-galactosamine 4-sulfate + H2O = 4-deoxy-beta-D-gluc-4-enuronosyl-(1->3)-N-acetyl-D-galactosamine + sulfate
Class: Hydrolases > Acting on ester bonds > Sulfuric-ester hydrolases
Synonyms: chondroitin-4-sulfatase, sulfatase, chondro-4-
BRENDA pathways: sulfated glycosaminoglycan metabolism
MetaCyc pathways: chondroitin sulfate degradation I (bacterial); dermatan sulfate degradation I (bacterial)

Protein in Proteus vulgaris: studied in [Sugahara 1996, Akatsu 2010]
Substrates and products in Proteus vulgaris: 4-deoxy-alpha-L-threo-hex-4-enepyranosyluronic acid-beta-(1-3)-GalNAc4SO3--beta-(1-4)-glucuronic acid-2-sulfate-beta-(1-3)-GalNAc6SO3-beta-(1-4)-glucuronic acid-beta-(1-3)-GalNAc4SO3- + H2O -> sulfate + 4-deoxy-alpha-L-threo-hex-4-enepyranosyluronic acid-beta-(1-3)-GalNAc-beta-(1-4)-glucuronic acid-2-sulfate-beta-(1-3)-GalNAc6SO3-beta-(1-4)-glucuronic acid-beta-(1-3)-GalNAc (removal of two sulfate groups) [Sugahara 1996]; 4-deoxy-alpha-L-threo-hex-4-enepyranosyluronic acid-beta-(1-3)-GalNAc6SO3--beta-(1-4)-glucuronic acid-beta-(1-3)-GalNAc4SO3-beta-(1-4)-glucuronic acid-beta-(1-3)-GalNAc4SO3- + H2O -> sulfate + 4-deoxy-alpha-L-threo-hex-4-enepyranosyluronic acid-beta-(1-3)-GalNAc6SO3--beta-(1-4)-glucuronic acid-beta-(1-3)-GalNAc-beta-(1-4)-glucuronic acid-beta-(1-3)-GalNAc (removal of two sulfate groups) [Sugahara 1996]; 4-deoxy-alpha-L-threo-hex-4-enepyranosyluronic acid-beta-(1-3)-GalNAc6SO3-beta-(1-4)-glucuronic acid-beta-(1-3)-GalNAc6SO3-beta-(1-4)-glucuronic acid-beta-(1-3)-GalNAc4SO3- + H2O -> sulfate + 4-deoxy-alpha-L-threo-hex-4-enepyranosyluronic acid-beta-(1-3)-GalNAc6SO3-beta-(1-4)-glucuronic acid-beta-(1-3)-GalNAc6SO3-beta-(1-4)-glucuronic acid-beta-(1-3)-GalNAc (removal of one sulfate group) [Sugahara 1996]; 4-deoxy-alpha-L-threo-hex-4-enepyranosyluronic acid2SO3--beta-(1-3)-GalNAc6SO3--beta-(1-4)-glucuronic acid-beta-(1-3)-GalNAc4SO3-beta-(1-4)-glucuronic acid-beta-(1-3)-GalNAc4SO3- + H2O -> sulfate + 4-deoxy-alpha-L-threo-hex-4-enepyranosyluronic acid2SO3--beta-(1-3)-GalNAc6SO3--beta-(1-4)-glucuronic acid-beta-(1-3)-GalNAc-beta-(1-4)-glucuronic acid-beta-(1-3)-GalNAc (removal of two sulfate groups) [Sugahara 1996]; 4-deoxy-alpha-L-threo-hex-4-enepyranosyluronic acid2SO3--beta-(1-3)-GalNAc6SO3--beta-(1-4)-glucuronic acid-beta-(1-3)-GalNAc6SO3-beta-(1-4)-glucuronic acid-beta-(1-3)-GalNAc4SO3- + H2O -> sulfate + 4-deoxy-alpha-L-threo-hex-4-enepyranosyluronic acid2SO3--beta-(1-3)-GalNAc6SO3--beta-(1-4)-glucuronic acid-beta-(1-3)-GalNAc6SO3-beta-(1-4)-glucuronic acid-beta-(1-3)-GalNAc (removal of one sulfate group) [Sugahara 1996]; the enzyme acts preferentially on an ester sulfate on the C4 position of the GalNAc residue at the reducing end under mild incubation conditions, but also releases a sulfate group under harsh conditions from the C4 position of the GalNAc residue at the internal positions of the hexasaccharide chains, unless the GalNAc residue has another ester sulfate on its C6 position [Sugahara 1996]
Substrates and products in Proteus vulgaris: 4-deoxy-alpha-L-threo-hex-4-enepyranuronosyl-(1->3)-beta-D-GalNAc(4-O-sulfate)-(1->4)-beta-D-GlcA-(1->3)-beta-D-Gal(4-O-sulfate)-(1->3)-beta-D-Gal-(1->4)-D-Xyl + H2O -> sulfate + 4-deoxy-alpha-L-threo-hex-4-enepyranuronosyl-(1->3)-beta-D-GalNAc-(1->4)-beta-D-GlcA-(1->3)-beta-D-Gal-(1->3)-beta-D-Gal-(1->4)-D-Xyl [Akatsu 2010]
Application in Proteus vulgaris: analysis (the enzyme is a useful tool for structural studies of chondroitin sulfate and dermetan sulfate) [Sugahara 1996]

Protein in Bacteroides thetaiotaomicron: studied in [Guthrie 1987]
Natural substrates and products in Bacteroides thetaiotaomicron: the enzyme breaks down one of the products of the chondroitin lyase reaction. An upstream insertion mutant that has no detectable chondro-4-sulfatase activity is still able to grow on chondroitin sulfate, although the rate is slower than that of the wild type [Guthrie 1987]
Cloning in Bacteroides thetaiotaomicron: expression in Escherichia coli [Guthrie 1987]

References:
[Sugahara 1996] Sugahara, K.; Kojima, T. Specificity studies of bacterial sulfatases by means of structurally defined sulfated oligosaccharides isolated from shark cartilage chondroitin sulfate D (1996), Eur. J. Biochem., 239, 865-870.
[Guthrie 1987] Guthrie, E.P.; Salyers, A.A. Evidence that the Bacteroides thetaiotaomicron chondroitin lyase II gene is adjacent to the chondro-4-sulfatase gene and may be part of the same operon (1987), J. Bacteriol., 169, 1192-1199.
[Akatsu 2010] Akatsu, C.; Fongmoon, D.; Mizumoto, S.; Jacquinet, J.C.; Kongtawelert, P.; Yamada, S.; Sugahara, K. Development of a mouse monoclonal antibody against the chondroitin sulfate-protein linkage region derived from shark cartilage (2010), Glycoconj. J., 27, 387-399.